MNXR119659: reaction in the MetaNetX namespace

Reaction: a reduced CycA1 cytochrome [side 1] = an oxidized CycA1 cytochrome [side 1] + e(-) [side 2]
Not balanced or not checked. Transport between compartments.
Compounds:
- a reduced CycA1 cytochrome (MNXM147425; metacycM:Reduced-CycA1-cytochromes), C34H32FeN4O4S2*2, charge -2, SMILES [*]SC(C)C1=C(C)C2=CC3=C(C(C)S[*])C(C)=C4C=C5C(C)=C(CCC(=O)[O-])C6=[N+]5[Fe-2]5(N7C(=CC1=[N+]25)C(C)=C(CCC(=O)[O-])C7=C6)N43
- an oxidized CycA1 cytochrome (MNXM147436; metacycM:Oxidized-CycA1-cytochromes), C34H32FeN4O4S2*2, charge -1, SMILES [*]SC(C)C1=C(C)C2=CC3=C(C(C)S[*])C(C)=C4C=C5C(C)=C(CCC(=O)[O-])C6=[N+]5[Fe-]5(N7C(=CC1=[N+]25)C(C)=C(CCC(=O)[O-])C7=C6)N43
- e(-) (MNXM861; chebi:10545)

The same reaction in each source database:
- MetaCyc RXN-15831: an oxidized CycA1 cytochrome [outside] + E- [inside] => a reduced CycA1 cytochrome [outside]
